A compound

Properties:
Formula: C40H58
Exact mass: 538.4539
Mol weight: 538.89

Reactions:
beta-Zeacarotene <=> this compound (R07856, EC 5.5.1.19)

Pathways:
Carotenoid biosynthesis (map00906)
Biosynthesis of secondary metabolites (map01110)

Classification:
Lipids > PR  Prenol lipids > PR01 Isoprenoids > PR0107 C40 isoprenoids (tetraterpenes)

This compound is 7,8-Dihydro-beta-carotene.
KEGG compound C16291

Cross-references:
PubChem: 47205599
ChEBI: 80427
LIPIDMAPS: LMPR01070091
KNApSAcK: C00023214
J-GLOBAL: J1.844.471B
